Organisms with evidence: Homo sapiens, Helicobacter pylori 26695, Helicobacter bizzozeronii CIII-1
Source: MetaCyc
The source copy stores no step order; order and directions below are inferred from shared metabolites.

Reaction steps:
1. UDP-α-D-galactose + an N-acetyl-β-D-glucosaminyl-R => a type 2 histo-blood group antigen precursor disaccharide + H+ + UDP (EC 2.4.1.38)
   enzyme: β-N-acetylglucosaminylglycopeptide β-1,4-galactosyltransferase [Homo sapiens], encoded by B4GALT2 (O60909), B4GALT3 (O60512), B4GALT1 (P15291); located in membrane, Golgi apparatus
   enzyme: β-N-acetylglucosaminylglycopeptide β-1,4-galactosyltransferase [Helicobacter pylori], encoded by HpgalT (O25500)
2. UDP-N-acetyl-α-D-glucosamine + a type 2 histo-blood group antigen precursor disaccharide => an N-acetyl-β-D-glucosaminyl-(1,3)-β-D-galactosyl-(1,4)-N-acetyl-β-D-glucosaminyl-R + H+ + UDP (EC 2.4.1.149)
   enzyme: type 2 precursor disaccharide β-1,3-galactosyltransferase [Homo sapiens], encoded by B3GNT2 (Q9NY97); cofactors: Mn2+; located in membrane, Golgi apparatus
3. UDP-α-D-galactose + an N-acetyl-β-D-glucosaminyl-(1,3)-β-D-galactosyl-(1,4)-N-acetyl-β-D-glucosaminyl-R => an i antigen + H+ + UDP (EC 2.4.1.38)
   enzyme: β-N-acetylglucosaminylglycopeptide β-1,4-galactosyltransferase [Homo sapiens], encoded by B4GALT1 (P15291); located in membrane, Golgi apparatus
4. UDP-N-acetyl-α-D-glucosamine + an i antigen => a β-D-Gal-(1→4)-β-D-GlcNAc-(1→3)-[β-D-GlcNAc-(1→6)]-β-D-Gal-(1→4)-β-D-GlcNAc-R + UDP + H+ (EC 2.4.1.150)
   enzyme: N-acetyllactosaminide β-1,6-N-acetylglucosaminyl-transferase [Homo sapiens], encoded by GCNT3 (O95395); located in membrane
   enzyme: N-acetyllactosaminide β-1,6-N-acetylglucosaminyl-transferase [Homo sapiens], encoded by GCNT2 (Q8N0V5); located in membrane, Golgi apparatus
5. UDP-α-D-galactose + a β-D-Gal-(1→4)-β-D-GlcNAc-(1→3)-[β-D-GlcNAc-(1→6)]-β-D-Gal-(1→4)-β-D-GlcNAc-R => an I antigen + H+ + UDP (EC 2.4.1.38)
   enzyme: β-N-acetylglucosaminylglycopeptide β-1,4-galactosyltransferase [Homo sapiens], encoded by B4GALT1 (P15291); located in membrane, Golgi apparatus
6. UDP-N-acetyl-α-D-glucosamine + an N-acetyl-β-D-glucosaminyl-(1,3)-β-D-galactosyl-(1,4)-N-acetyl-β-D-glucosaminyl-R => a beta-D-GlcNAc-(1->3)-[beta-D-GlcNAc-(1->6)]-beta-D-Gal-(1->4)-beta-D-GlcNAc-R + UDP + H+ (EC 2.4.1.386)
   no enzyme is linked to this step in the database
   follows step 2
7. UDP-α-D-galactose + a type 2 histo-blood group antigen precursor disaccharide => an α-D-galactosyl-(1,3)-β-D-galactosyl-(1,4)-N-acetyl-D-glucosaminyl-R + H+ + UDP (EC 2.4.1.87)
   no enzyme is linked to this step in the database
   follows step 1
8. CMP-N-acetyl-β-neuraminate + a type 2 histo-blood group antigen precursor disaccharide => an N-acetyl-α-neuraminyl-(2→3)-β-D-galactosyl-(1→4)-N-acetyl-β-D-glucosaminyl-R + CMP + H+ (EC 2.4.3.6)
   enzyme: type 2 precursor disaccharide alpha-2,3-sialyltransferase [Homo sapiens], encoded by ST3GAL3 (Q11203), ST3GAL4 (Q11206); located in membrane, Golgi apparatus
   enzyme: type 2 precursor disaccharide alpha-2,3-sialyltransferase [Helicobacter bizzozeronii CIII-1], encoded by ST2 (F8KR68)
   follows step 1
9. CMP-N-acetyl-β-neuraminate + a type 2 histo-blood group antigen precursor disaccharide => an N-acetyl-α-neuraminyl-(2→6)-β-D-galactosyl-(1→4)-N-acetyl-β-D-glucosaminyl-R + CMP + H+ (EC 2.4.3.1)
   enzyme: type 2 precursor disacchride α-2,6-sialyltransferase [Homo sapiens], encoded by ST6GAL1 (P15907); located in membrane, Golgi apparatus
   follows step 1

Genes (11): B4GALT2, HpgalT, B4GALT3, B4GALT1, B3GNT2, GCNT3, GCNT2, ST3GAL3, ST3GAL4, ST2, ST6GAL1

The pathway described above is: terminal O-glycans residues modification (via type 2 precursor disaccharide)

Identifier: PWY-7434
Pathway class: Protein Glycosylation
Sub-pathways: i antigen and I antigen biosynthesis
Expected taxonomic range: Eukaryota
